Pathway figure: Chemical structure of Convallatoxin and flow diagram for experimental groups in vivo
Paper: Convallatoxin Promotes M2 Macrophage Polarization to Attenuate Atherosclerosis Through PPARγ-Integrin αvβ5 Signaling Pathway. Yi Zhang, et al. Drug Des Devel Ther. 2021;15:803-812. PMC7914072, F1

Caption: The chemical structure of Convallatoxin and flow diagram for experimental groups in vivo. (A) The chemical structure of Convallatoxin (CNT). (B) The flow diagram of animal experimental treatment.
